Pathway figure: HCoV viral proteins on innate immunity
Paper: Human Coronaviruses: A Review of Virus–Host Interactions. Yvonne Xinyi Lim, et al. Diseases. 2016 Sep;4(3):26. PMC5456285, F5
Candidate Homo sapiens genes, from OCR of the figure and alias matching: MYD88, JAK1, TYK2, STAT1, STAT2, MAVS, IRF3, IRF1

Caption: HCoV viral proteins on innate immunity. During HCoV infection, PRRs such as TLRs, RIG-I and MDA5 are activated to trigger a series of signalling pathway, including MAPK and NF-κB, for IFN production. These IFNs then act on IFNAR and activate the JAK-STAT signalling pathway to induce ISGs. The yellow-orange boxes show the viral proteins that have been reported to modulate host innate immunity at multiple stages.
